Type: synthetic organic

Targets:
- AKT serine/threonine kinase 1 [AKT1] (inhibitor, inhibition; pIC50 8.4; human; PMID 34375113)
- AKT serine/threonine kinase 2 [AKT2] (inhibitor, inhibition; pIC50 7.0; human; PMID 34375113)

Ligand: Hu7691